Organism: Arabidopsis thaliana
EC: 1.5.1.5; 3.5.4.9

Function
Catalyzes the oxidation of 5,10-methylenetetrahydrofolate to 5,10-methenyltetrahydrofolate and then the hydrolysis of 5,10-methenyltetrahydrofolate to 10-formyltetrahydrofolate.

Reactions catalysed
5,10-Methylene-THF + NADP => 5,10-Methenyltetrahydrofolic acid + NADPH
5,10-Methenyltetrahydrofolic acid + Water => 10-Formyltetrahydrofolate + Hydrogen Ion
10-Formyltetrahydrofolate + Adenosine diphosphate + Phosphate => Adenosine triphosphate + Formic acid + Tetrahydrofolic acid

Enzyme or complex: mitochondrial C1-tetrahydrofolate synthase (Bifunctional protein FolD 1, mitochondrial, FOLD1, UniProt A2RVV7)